Kinetic measurements of one enzymatic reaction
Phanerochaete chrysosporium: lignin peroxidase (EC 1.11.1.14). Source: Mechanistic features of lignin peroxidase-catalyzed oxidation of substituted phenols and 1,2-dimethoxyarenes (PMID 12857756).
  forward direction; rate law Michaelis-Menten; pH 3.5; concentration(H2O2) 1e-06 M, concentration(unknown compound) 5e-07 M, Km(4-Bromophenol) 0.00031 ± 8e-05 M, kcat 23 ± 2 s^-1, concentration(4-Bromophenol) 0 to 0.001 M
  forward direction; rate law Michaelis-Menten; pH 3.5; Km(4-Bromophenol) 0.00052 ± 0.00015 M, concentration(unknown compound) 2e-07 M, kcat 40 ± 5 s^-1, concentration(H2O2) 0.0003 M, concentration(4-Bromophenol) 0 to 0.002 M

Reaction: H2O2 + 4-Bromophenol <-> 2 H2O + Oxidized donor (SABIO-RK)